alatrofloxacin
Mus musculus, Comparative Toxicogenomics Database, MeSH C106856

Alatrofloxacin results in decreased activity of protein:
- Aco2 (PMID 20655887)

Alatrofloxacin results in decreased expression of mRNA:
- Aco2 (PMID 20655887)

Interactions in context:
- SOD2 protein affects the susceptibility to [alatrofloxacin results in decreased activity of ACO2 protein] (PMID 20655887)
- SOD2 protein affects the susceptibility to [alatrofloxacin results in decreased expression of ACO2 mRNA] (PMID 20655887)
- SOD2 protein affects the susceptibility to [alatrofloxacin results in increased abundance of Peroxynitrous Acid] (PMID 20655887)
